# 1,2-Dihydroxy-7-hydroxymethylnaphthalene + Oxygen <=> 2-Hydroxy-7-hydroxymethylchromene-2-carboxylate
KEGG reaction R06932

Equation:
1,2-Dihydroxy-7-hydroxymethylnaphthalene + Oxygen <=> 2-Hydroxy-7-hydroxymethylchromene-2-carboxylate

Compounds:
* Oxygen (C00007, O2)
* 1,2-Dihydroxy-7-hydroxymethylnaphthalene (C14105, C11H10O3)
* 2-Hydroxy-7-hydroxymethylchromene-2-carboxylate (C14106, C11H10O5)

Substrate-product pairs:
* 1,2-Dihydroxy-7-hydroxymethylnaphthalene / 2-Hydroxy-7-hydroxymethylchromene-2-carboxylate (RC01081)

Pathways:
* Naphthalene degradation (map00626)
* Microbial metabolism in diverse environments (map01120)

Enzymes:
* (EC 1.13.-.-)

Comment:
* 1,2-dihydroxy-7-hydroxymethylnaphthalene dioxygenase
